PARD3B: innate immunity interactions
Curated in InnateDB. Organism: Homo sapiens.

PARD3B interacts with LLGL2 (physical association). anti tag coimmunoprecipitation, epithelial cell, embryonic kidney cell line, PMID 12725730